Pathway figure: COVID-19 Immunobiology: Lessons Learned, New Questions Arise
Paper: COVID-19 Immunobiology: Lessons Learned, New Questions Arise. Aimilios Kaklamanos, et al. Front Immunol. 2021;12:719023. PMC8427766, F4
Text mining of the figure suggests these Homo sapiens genes: MAVS, TBK1, IRF3, TRAF3, STAT2, IRF9, JAK1, STAT1
Text mining of the figure suggests these Mus musculus genes: Mavs, Tbk1, Irf3, Traf3, Ifna, Stat2, Irf9, Jak1, Sh2, Stat1

Caption: Corona viruses exploit different mechanisms to avoid immune detection (, , ). 1) The N protein-targeted ubiquitination drives RIG-I for proteasomal degradation, depleting the cell of a critical PRR. 2) Furthermore, the IFN pathway is inhibited by SARS-CoV-2’ proteins through various mechanisms: a) ORF3b, highly expressed in the acute stage of the infection, downregulates the expression of IFNAR, and eventually IFN I responses. b) Nsp13, Nsp14, Nsp15, and ORF6 suppress IRF3 nuclear translocation, c) Nsp1, blocks mRNA translation and also decreases STAT phosphorylation, d) M protein as well as nsp10, nsp13, nsp14, nsp15, can inhibit the production of type I and III IFNs through interaction with the RIG-I/MDA-5-MAVS signaling pathway, e) ORF8 can directly bind to MHC I molecules at the endoplasmic reticulum and redirect them to autolysosomes for degradation, which results in its inefficient elimination by cytotoxic lymphocytes. IFN, interferon; IFNAR, interferon a receptor; IRF3, interferon regulatory factor 3; MAVS, mitochondrial antiviral-signaling protein; MDA-5, melanoma differentiation-associated gene 5; MHC, major histocompatibility complex; PRR, Pattern Recognition Receptor; RIG-I, retinoid inducible gene I; STAT, Signal transducer and activator of transcription.
